PTMAP5 (Homo sapiens): relations recorded in Comparative Toxicogenomics Database

PTMAP5 is affected by aristolochic acid A [PMID 33212167].